Pathway figure: Model of the Farnesiferol B-mediated protection against ischemia/reperfusion-induced AKI
Paper: Effects of Farnesiferol B on Ischemia-Reperfusion-Induced Renal Damage, Inflammation, and NF-κB Signaling. Lu Zhang, et al. Int J Mol Sci. 2019 Dec;20(24):6280. PMC6940812, F7
Automatic matches of the figure's words to Homo sapiens gene names (unchecked): GPBAR1, NFKB1, NFKB2, REL, RELA, RELB

Caption: Model of the Farnesiferol B-mediated protection against ischemia/reperfusion-induced AKI. I/R induces ROS generation that causes tubular cell damage (shown in purple-blue). In parallel, inflammatory cell infiltration (shown in red) also promotes oxidative stress and post-hypoxic kidney damage after I/R. Farnesiferol B-mediated TGR5 activation induces the antioxidant Nrf2 pathway and inhibits the proinflammatory NF-κB signaling pathway, which in turn protects the kidney from tubular damage and inflammation.
